Antioxidant Activity, Molecular Docking, Quantum Studies and In Vivo Antinociceptive Activity of Sulfonamides Derived From Carvacrol
Antioxidant Activity, Molecular Docking, Quantum Studies and In Vivo Antinociceptive Activity of Sulfonamides Derived From Carvacrol. Aldo S. de Oliveira, et al. Front Pharmacol. 2021;12:788850. PMC8650121, F1

Schematic representation of the probable signaling pathway of the vasorelaxant effect induced by carvacrol. 1) Blockage of calcium influx through the Cav; 2) Blockade of calcium influx through ROC and/or TRPC6; 3) Blockade of calcium influx through SOC and/or TRPC1; 4) Action on NCX1 by activation of TRPC3; 5) Inhibition of TRPM7.

Automatic matches of the figure's words to Homo sapiens gene names (unchecked): TRPC3, CA1, TRPM7, TRPC6, TRPM4, TRPM3
